A biosynthetic gene cluster
Organism: Streptomyces sp. MA37 (NCBI taxon 1400207)
Biosynthetic class: other
Locus: KP657980.1, positions 8905-19774
Annotation: completeness unknown, quality questionable.

Genes, in cluster order
- nzsA (ALL53315.1; 355 aa, + strand): anthranilate phosphoribosyltransferase
- nzsB (ALL53316.1; 185 aa, + strand): IPP isomerase
- nzsC (ALL53317.1; 325 aa, - strand): aminotransferase. predicted role: biosynthetic, additional; domain order Aminotran_1_2
- nzsD (ALL53318.1; 80 aa, - strand): ACP. predicted role: biosynthetic, additional; domain order PP-binding
- nzsE (ALL53319.1; 337 aa, - strand): putative 3-oxoacyl-ACP synthase III. predicted role: biosynthetic, additional; domains fabH
- nzsF (ALL53320.1; 371 aa, - strand): phytoene synthase. predicted role: biosynthetic; domains phytoene_synt
- nzsG (ALL53321.1; 593 aa, - strand): putative 2-hydroxy-4-methyl-2-(2-phenylacetyl)pentanoic acid synthase. predicted role: biosynthetic, additional; domains TPP_enzyme_N, TPP_enzyme_C
- nzsH (ALL53322.1; 227 aa, - strand): putative cyclase/dehydrolase
- nzsI (ALL53323.1; 331 aa, - strand): putative 3-oxoacyl-ACP synthase III. predicted role: biosynthetic, additional; domains fabH
- nzsJ (ALL53324.1; 442 aa, + strand): cysteine desulfurase. predicted role: biosynthetic, additional; domain order Aminotran_5

References: PMID 26670080

This cluster makes neocarazostatin A (MIBiG BGC0001903).

Compounds
- neocarazostatin A: C22H27NO4, 369.1940 Da; SMILES CC1=C(C2=C(C3=C(N2)C=CC(=C3)CC=C(C)C)C(=C1OC)O)C(C(C)O)O; database ids pubchem:126263